Curated chemical-gene interactions, Comparative Toxicogenomics Database
Organism: Homo sapiens

Effects on cell and tissue processes:
- [Uranium affects carboxylic acid metabolic process] which results in decreased secretion of the compound, in Kidney Tubules, Proximal, Epithelial Cells, Cell Line (PMID 35525329)

Compound: alpha-ketoisovalerate (MeSH C001505)
